Relations of Homo sapiens MBD3 in PhosphoSitePlus, through Pathway Commons

MBD3 has its phosphorylation controlled by AURKA [PMID 12354758, 18212344, 18669648, 19651622, 19664995, 20068231 and 20 more].